MNXR150049: 6,7,4'-trihydroxyflavanone,[reduced NADPH---hemoprotein reductase]:oxygen oxidoreductase (hydroxylating, aryl migration)

Reaction: 2,6,7,4'-tetrahydroxyisoflavanone (MNXM5445) + [Oxidized NADPH---hemoprotein reductase] (MNXM729103) + H2O (WATER) = (2S)-6,7,4'-trihydroxyflavanone (MNXM5563) + [Reduced NADPH---hemoprotein reductase] (MNXM728239) + O2 (MNXM735438)
Not balanced or not checked.
Compounds:
- 2,6,7,4'-tetrahydroxyisoflavanone (MNXM5445; chebi:80397), C15H12O6, charge 0, SMILES O=C1C2=CC(O)=C(O)C=C2OC(O)C1C1=CC=C(O)C=C1
- [Oxidized NADPH---hemoprotein reductase] (MNXM729103; keggC:C03161)
- H2O (WATER; mnx:WATER), H2O, charge 0, SMILES [H]O[H]
- (2S)-6,7,4'-trihydroxyflavanone (MNXM5563; metacycM:CPD-6996), C15H12O5, charge 0, SMILES O=C1C[C@@H](C2=CC=C(O)C=C2)OC2=CC(O)=C(O)C=C12
- [Reduced NADPH---hemoprotein reductase] (MNXM728239; keggC:C03024)
- O2 (MNXM735438; chebi:15379), O2, charge 0, SMILES O=O
EC numbers: 1.14.14.87 (2-hydroxyisoflavanone synthase)

The same reaction in each source database:
- KEGG R07715 (6,7,4'-trihydroxyflavanone,[reduced NADPH---hemoprotein reductase]:oxygen oxidoreductase (hydroxylating, aryl migration)): 6,7,4'-Trihydroxyflavanone + Oxygen + [Reduced NADPH---hemoprotein reductase] <=> 2,6,7,4'-Tetrahydroxyisoflavanone + H2O + [Oxidized NADPH---hemoprotein reductase]
